NME6
Organism: Homo sapiens
Identifier: O75414
Protein name: Nucleoside diphosphate kinase 6, mitochondrial

Regulation collected from pathway and interaction resources:
1. Binding partners, no direction known: RCC1L [HINT, IntAct, Lit-BM-17; PMID 27499296, 33961781, 21988832, 27667664]

Intercellular roles and location: intracellular